Organism: Pseudomonas aeruginosa PAO1
Location: Cytoplasmic
General function: metabolic process
Specific function: oxidoreductase activity

## Gene Ontology
Function: oxidoreductase activity
Process: metabolic process

Protein: probable short-chain dehydrogenase (PA4832)